L-2-aminopropionaldehyde (cpd25659) in ModelSEED biochemistry

formula C3H8NO, charge 1, mass 73.0; SMILES C[C@H]([NH3+])C=O; InChIKey QPMCUNAXNMSGTK-VKHMYHEASA-O

Synonyms: (S)-2-aminopropanal

MetaCyc CPD-9375

Formed in:
- L-2-aminopropan-1-ol + NAD-P-OR-NOP <=> H+ + L-2-aminopropionaldehyde + NADH-P-OR-NOP (rxn25250)
- NADP + L-2-aminopropan-1-ol <=> NADPH + H+ + L-2-aminopropionaldehyde (rxn37380)
- NAD + L-2-aminopropan-1-ol <=> NADH + H+ + L-2-aminopropionaldehyde (rxn37381)
Consumed in:
- H2O + L-2-aminopropionaldehyde + NAD-P-OR-NOP <=> L-Alanine + 2 H+ + NADH-P-OR-NOP (rxn25254)
- H2O + NADP + L-2-aminopropionaldehyde => NADPH + L-Alanine + 2 H+ (rxn37382)
- H2O + NAD + L-2-aminopropionaldehyde => NADH + L-Alanine + 2 H+ (rxn37383)